MNXR148417: (6Z,8E,10E,14Z)-(5S,12R)-5,12-dihydroxyicosa-6,8,10,14-tetraenoate,[reduced NADPH---hemoprotein reductase]:oxygen oxidoreductase (20-hydroxylating)

Reaction: leukotriene B4 + [Reduced NADPH---hemoprotein reductase] + O2 = 20-hydroxy-leukotriene B4 + [Oxidized NADPH---hemoprotein reductase] + H2O
Not balanced or not checked.
EC numbers: 1.14.14.94 (leukotriene-B4 20-monooxygenase)

The same reaction in each source database:
- KEGG R03866 ((6Z,8E,10E,14Z)-(5S,12R)-5,12-dihydroxyicosa-6,8,10,14-tetraenoate,[reduced NADPH---hemoprotein reductase]:oxygen oxidoreductase (20-hydroxylating)): Leukotriene B4 + [Reduced NADPH---hemoprotein reductase] + Oxygen <=> 20-OH-Leukotriene B4 + [Oxidized NADPH---hemoprotein reductase] + H2O
